Pathway figure: Even-skipped+ interneurons are core components of a sensorimotor circuit that maintains left-right symmetric muscle contraction amplitude
Paper: Even-skipped+ interneurons are core components of a sensorimotor circuit that maintains left-right symmetric muscle contraction amplitude. Ellie S. Heckscher, et al. Neuron. ;88(2):314-329. PMC4619170, F7
Text mining of the figure suggests these Homo sapiens genes: RP2, ATR, SAMD9L

Caption: Anatomical reconstruction of sensory-EL-motor neuron pathway in A3 of the older Larva 2.(A) Summary of the pathway showing the indicated number of synapses between proprioceptive sensory neurons (purple), local ELs (A08e1-A08e3; black), and motor neurons (green). For clarity, the connectivity between local ELs is shown separately (inset). Neurons with unilateral connections were excluded.(B) Proprioceptive neurons are the sensory class with the most presynaptic contacts on ELs.(C) The vbd-A08e3-RP2 pathway is bilaterally symmetric at the level of arbor morphology, synapse number, and synapse location. Top: the A3 left vbd has two zones of pre-synaptic contacts with A08e3, which forms synapses with the ventral-most region of the RP2 motor neuron dendritic arbor. Bottom: the A3 right vbd-A08e3-RP2 pathway has the similar location and number of synaptic contacts. Posterior view; dorsal up, midline, dashed line.(D–E) Examples of synapse morphology in the TEM reconstruction for vbd-A08e3 (left) and A08e3-RP2 (right). Note the pre-synaptic vesicle accumulation and electron density at the synapse. Synapses were identified as in ().(F) Stimulation of ELs with Chrimson activates dorsal motor neurons. 488 nm laser illuminated the neuropil, which simultaneously activated Chrimson in ELs (red) and allowed for visualization of GCaMP6m fluorescence in CQ2-labeled dorsal motor neurons (green). Each line shows GCaMP6m signal in a different isolated brain preparation. Horizontal lines show baseline fluorescence. Response is significantly different between EL activation and controls, p<0.05, Chi-Square. The top, middle, and bottom datasets are: (top) the indicated genotype + ATR (n =11); (middle) the indicated genotype without ATR (n=6); (bottom) the indicated genotype without UAS-Chrimson and +ATR (n=7).
